Piga, phosphatidylinositol glycan anchor biosynthesis, class A (Mus musculus)

Lipid-related gene in the LIPID MAPS Proteome Database (LMP001766). Gene ID 18700. UniProt Q64323.

Synonyms: AI194334; Pig-a
Map Location: X F3-F4 X 76.49 cM
GO process: GPI anchor biosynthetic process (IMP)
GO component: endoplasmic reticulum membrane (IEA); glycosylphosphatidylinositol-N-acetylglucosaminyltransferase (GPI-GnT) complex (IEA)
Domains: Glycosyl transferase, family 1; PIGA, GPI anchor biosynthesis